Toll-like receptor signaling pathway (through JNK cascade)(Canonical) ( Toll-like receptor signaling pathway (through JNK cascade) )
Source: INOH, through Pathway Commons. Organism: Homo sapiens.
Genes (14): CD14, IRAK1, IRAK4, LBP, LY96, MAP3K7, MYD88, TAB1, TAB2, TLR4, TOLLIP, TRAF6, UBE2N, UBE2V1
Small molecules (1): lipopolysaccharide
Pathway Commons derived these pairs by rule from the database's reactions. Any PMIDs belong to those reactions, and may not test the pair. Where INOH names a whole class, such as kinases, every member is listed, tested or not.

Network:
lipopolysaccharide affects CD14 [PMID 10223745, 10975854, 12057914, 12176910, 14609719, 15135313 and 15 more]; LBP [PMID 14609719, 20699433, 35811015]; LY96 [PMID 14609719, 26037075]; TLR4 [PMID 10835634, 12176910, 12575980, 12848851, 14609719, 15665042 and 88 more].
IRAK4 changes the state of IRAK1 [PMID 8599092, 10217414, 11923871, 11960013, 12217523, 12297423 and 11 more].
TRAF6 changes the state of MAP3K7 [PMID 8638164, 10702308, 10838074, 11323434, 11460167, 12217523 and 11 more].
Each of UBE2N, UBE2V1 changes the state of TRAF6 [PMID 10882101, 11057907, 11460167, 12217523, 12242293, 12620219 and 13 more].
IRAK4 controls phosphorylation of IRAK1 [PMID 11960013, 12217523, 12620219, 12721283, 12893815, 14625308 and 5 more].
Found in complexes with one another: IRAK1, IRAK4, MYD88, TLR4, TOLLIP, TRAF6 [PMID 10465784, 12217523, 12496252, 12620219, 12893815].
Found in complexes with one another: MAP3K7, TAB1, TAB2, TRAF6, UBE2N, UBE2V1 [PMID 11057907, 11460167, 12242293, 12620219, 12893815, 14681455 and 9 more].
Found in complexes with one another: IRAK1, MAP3K7, TAB1, TAB2 [PMID 12620219].
Found in complexes with one another: CD14, LBP, LY96, TLR4 [PMID 12360211, 14609719, 14681455, 19252480, 33576548, 34180006].